Possible Homo sapiens genes, matched automatically to the figure's text: STAT4, IL12RB2, IL12RB1, TYK2, JAK2

Caption: Schematic diagram illustrating the different in canonical versus non-canonical response to IL-12. a The canonical IL-12 pathway is triggered by (1) ligand-mediated heterodimerization of the receptor subunits IL12RB1 and IL12RB2. (2) Formation of the receptor complex promotes the phosphorylation of receptor associated kinases JAK2 and TYK2 and of a signal transducer binding site on the cytoplasmic tail of IL12RB2. (3) Phosphorylation of this IL12RB2 binding site attracts STAT4 that is subsequently phosphorylated by JAK2. (4) Phosphorylated STAT4 dimerizes and translocates into the nucleus to initiate STAT4-mediated transcription that promotes cell proliferation and Interferon-gamma production. b The non-canonical IL-12 pathway is triggered by (1) IL-12-enhanced homodimerization of IL12RB2 subunits. (2) Homodimerization of IL12RB2 activates the JAK2 receptor associated kinases, which in turn (3) recruit and activate PI3K via the p85a subunit. (4) Activated PI3K then phosphorylates Thr308-primed Akt at the Ser 472/473 loci, which engages the canonical Akt response that includes enhanced survival
Paper: Interleukin-12 elicits a non-canonical response in B16 melanoma cells to enhance survival. Christina N. Byrne-Hoffman, et al. Cell Commun Signal. 2020;18:78. PMC7249691, F8
Pathway figure: Schematic diagram illustrating the different in canonical versus non-canonical response to IL-12
